A biochemical reaction

Equation:
S-Adenosyl-L-methionine + tRNA uridine <=> 5'-Methylthioadenosine + 3-[(3S)-3-Amino-3-carboxypropyl]-uridine in tRNA

Compounds:
- S-Adenosyl-L-methionine (C00019, C15H22N6O5S)
- 5'-Methylthioadenosine (C00170, C11H15N5O3S)
- tRNA uridine (C00868, C9H13N2O9P(C5H8O6PR)n(C5H8O6PR)n)
- 3-[(3S)-3-Amino-3-carboxypropyl]-uridine in tRNA (C04510, C13H20N3O11P(C5H8O6PR)n(C5H8O6PR)n)

Substrate-product pairs:
- S-Adenosyl-L-methionine / 5'-Methylthioadenosine (RC00021)
- tRNA uridine / 3-[(3S)-3-Amino-3-carboxypropyl]-uridine in tRNA (RC00829)

Name of this reaction: S-adenosyl-L-methionine:tRNA-uridine 3-(3-amino-3-carboxypropyl)transferase
KEGG reaction R03019

Enzymes:
- tRNA-uridine aminocarboxypropyltransferase (EC 2.5.1.25)

Cross-references:
- RHEA: 62435
